DIF signaling ( Drosophila Toll-like receptor signaling )

Organism: Drosophila melanogaster
Source: INOH (Pathway Commons 12) MI0016939

Child pathways:
- expression of drosomycin ( Drosophila Toll-like receptor signaling )
- expression of diptericin ( Drosophila Toll-like receptor signaling )
- expression of cecropin ( Drosophila Toll-like receptor signaling )

PMID: 12495727, 15797509

Steps in order:

Step 1. Phosphorylation reaction
Reaction: Cactus => Cactus_p
Location: cytosol
PMID: 11812988, 11007948, 14751763, 14603309, 12495727
Followed by: step 2

Step 2. Dissociation
Reaction: Cactus_p:DIF => Cactus_p + DIF dimer
Location: cytosol
Where:
  Cactus_p:DIF = complex of DIF, Cactus_p, DIF
  DIF dimer = complex of DIF, DIF
PMID: 11812988, 11007948, 14603309, 12495727
Followed by: step 3, step 5

Step 3. Translocation
Reaction: DIF dimer [cytosol] => DIF dimer [nucleus]
PMID: 11007948, 15708304, 11812988, 12495727, 15797509, 14751763
Followed by: step 4

Step 4. Activation
Reaction: DIF dimer => DIF dimer
Location: nucleus
PMID: 12495727, 11934858, 15653304, 15708304, 12446795

Step 5. Proteasome degradation
Reaction: Cactus_p => (degraded)
Location: cytosol
Catalyst: 26S proteasome
PMID: 15476918, 14751763, 16924255, 14603309

Participating genes (sub-pathways included) (4): Dif, DptA, Drs, cact
Homo sapiens genes: IGS_0000010, IGS_0000040, IGS_0000077, IMR_0001819